Organism: Petrotoga mobilis (strain DSM 10674 / SJ95)

Sub-pathway: GMP from XMP (L-Gln route)
Step 1 of 1: GMP synthase [glutamine-hydrolyzing], gene guaA (Pmob_0046), UniProt A9BER7, EC 6.3.5.2
  XMP + L-glutamine + ATP + H2O = GMP + L-glutamate + AMP + diphosphate + 2 H(+) [RHEA:11680]
  Function: Catalyzes the synthesis of GMP from XMP.
  Evidence for the pathway: by sequence model

Pathway: GMP biosynthesis (purine metabolism) in Petrotoga mobilis (strain DSM 10674 / SJ95).
